Pathway: DNA replication
KEGG reference pathway map03030
Class: Genetic Information Processing > Replication and repair

A complex network of interacting proteins and enzymes is required for DNA replication. Generally, DNA replication follows a multistep enzymatic pathway. At the DNA replication fork, a DNA helicase (DnaB or MCM complex) precedes the DNA synthetic machinery and unwinds the duplex parental DNA in cooperation with the SSB or RPA. On the leading strand, replication occurs continuously in a 5 to 3 direction, whereas on the lagging strand, DNA replication occurs discontinuously by synthesis and joining of short Okazaki fragments. In prokaryotes, the leading strand replication apparatus consists of a DNA polymerase (pol III core), a sliding clamp (beta), and a clamp loader (gamma delta complex). The DNA primase (DnaG) is needed to form RNA primers. Normally, during replication of the lagging-strand DNA template, an RNA primer is removed either by an RNase H or by the 5 to 3 exonuclease activity of DNA pol I, and the DNA ligase joins the Okazaki fragments. In eukaryotes, three DNA polymerases (alpha, delta, and epsilon) have been identified. DNA primase forms a permanent complex with DNA polymerase alpha. PCNA and RFC function as a clamp and a clamp loader. FEN 1 and RNase H1 remove the RNA from the Okazaki fragments and DNA ligase I joins the DNA.

Orthologs on the map:
DNA ligase (NAD+) (ligA, ligB, K01972) [EC 6.5.1.2]: E. coli ligA, ligB
DNA replication licensing factor MCM5 (MCM5, CDC46, K02209) [EC 5.6.2.3]: human MCM5; budding yeast MCM5
DNA replication licensing factor MCM7 (MCM7, CDC47, K02210) [EC 5.6.2.3]: human MCM7; budding yeast MCM7
DNA replication licensing factor MCM4 (MCM4, CDC54, K02212) [EC 5.6.2.3]: human MCM4; budding yeast MCM4
replicative DNA helicase (dnaB, K02314) [EC 5.6.2.3]: E. coli dnaB
DNA primase (dnaG, K02316) [EC 2.7.7.101]: E. coli dnaG
DNA polymerase, archaea type (pol, K02319) [EC 2.7.7.7]
DNA polymerase alpha subunit A (POLA1, K02320) [EC 2.7.7.7]: human POLA1; budding yeast POL1
DNA polymerase alpha subunit B (POLA2, K02321): human POLA2; budding yeast POL12
DNA polymerase II large subunit (polC, K02322) [EC 2.7.7.7]
DNA polymerase II small subunit (polB, K02323) [EC 2.7.7.7]
DNA polymerase epsilon subunit 1 (POLE, K02324) [EC 2.7.7.7]: human POLE; budding yeast POL2
DNA polymerase epsilon subunit 2 (POLE2, K02325) [EC 2.7.7.7]: human POLE2; budding yeast DPB2
DNA polymerase epsilon subunit 3 (POLE3, K02326) [EC 2.7.7.7]: human POLE3; budding yeast DPB4
DNA polymerase delta subunit 1 (POLD1, K02327) [EC 2.7.7.7]: human POLD1; budding yeast POL3
DNA polymerase delta subunit 2 (POLD2, K02328): human POLD2; budding yeast POL31
DNA polymerase I (polA, K02335) [EC 2.7.7.7]: E. coli polA
DNA polymerase III subunit alpha (dnaE, K02337) [EC 2.7.7.7]: E. coli dnaE
DNA polymerase III subunit beta (dnaN, K02338) [EC 2.7.7.7]: E. coli dnaN
DNA polymerase III subunit chi (holC, K02339) [EC 2.7.7.7]: E. coli holC
DNA polymerase III subunit delta (holA, K02340) [EC 2.7.7.7]: E. coli holA
DNA polymerase III subunit delta' (holB, K02341) [EC 2.7.7.7]: E. coli holB
DNA polymerase III subunit epsilon (dnaQ, K02342) [EC 2.7.7.7]: E. coli dnaQ
DNA polymerase III subunit gamma/tau (dnaX, K02343) [EC 2.7.7.7]: E. coli dnaX
DNA polymerase III subunit psi (holD, K02344) [EC 2.7.7.7]: E. coli holD
DNA polymerase III subunit theta (holE, K02345) [EC 2.7.7.7]: E. coli holE
DNA replication licensing factor MCM2 (MCM2, K02540) [EC 5.6.2.3]: human MCM2; budding yeast MCM2
DNA replication licensing factor MCM3 (MCM3, K02541) [EC 5.6.2.3]: human MCM3; budding yeast MCM3
DNA replication licensing factor MCM6 (MCM6, K02542) [EC 5.6.2.3]: human MCM6; budding yeast MCM6
DNA primase small subunit (priS, pri1, K02683) [EC 2.7.7.102]
DNA primase small subunit (PRI1, K02684) [EC 2.7.7.102]: human PRIM1; budding yeast PRI1
DNA primase large subunit (PRI2, K02685): human PRIM2; budding yeast PRI2
single-strand DNA-binding protein (ssb, K03111): human SSBP1; E. coli ssb
ribonuclease HI (rnhA, RNASEH1, K03469) [EC 3.1.26.4]: human RNASEH1; budding yeast RNH1; E. coli rnhA
ribonuclease HII (rnhB, K03470) [EC 3.1.26.4]: E. coli rnhB
ribonuclease HIII (rnhC, K03471) [EC 3.1.26.4]
DNA polymerase delta subunit 3 (POLD3, K03504): human POLD3; budding yeast POL32
DNA polymerase delta subunit 4 (POLD4, K03505): human POLD4
DNA polymerase epsilon subunit 4 (POLE4, K03506) [EC 2.7.7.7]: human POLE4; budding yeast DPB3, DLS1
DNA polymerase III subunit alpha, Gram-positive type (polC, K03763) [EC 2.7.7.7]
flap endonuclease-1 (FEN1, RAD2, K04799) [EC 3.1.-.-]: human FEN1; budding yeast RAD27
replication factor C large subunit (rfcL, K04800)
replication factor C small subunit (rfcS, K04801)
proliferating cell nuclear antigen (PCNA, K04802): human PCNA; budding yeast POL30
replication factor A1 (RFA1, RPA1, K07466): human RPA1; budding yeast RFA1
replicative DNA helicase Mcm (mcm, K10726) [EC 5.6.2.3]
replication factor A2 (RFA2, RPA2, K10739): human RPA2; budding yeast RFA2
replication factor A3 (RPA3, K10740): human RPA3
replication factor A4 (RPA4, K10741): human RPA4
DNA replication ATP-dependent helicase/nuclease Dna2 (DNA2, K10742) [EC 5.6.2.3, 3.1.-.-]: human DNA2; budding yeast DNA2
ribonuclease H2 subunit A (RNASEH2A, K10743) [EC 3.1.26.4]: human RNASEH2A; budding yeast RNH201
ribonuclease H2 subunit B (RNASEH2B, K10744): human RNASEH2B
ribonuclease H2 subunit C (RNASEH2C, K10745): human RNASEH2C
DNA ligase 1 (LIG1, K10747) [EC 6.5.1.1, 6.5.1.6, 6.5.1.7]: human LIG1; budding yeast CDC9
replication factor C subunit 1 (RFC1, K10754): human RFC1; budding yeast RFC1
replication factor C subunit 2/4 (RFC2_4, K10755): human RFC2, RFC4; budding yeast RFC2, RFC4
replication factor C subunit 3/5 (RFC3_5, K10756): human RFC3, RFC5; budding yeast RFC5, RFC3
ribonuclease HI / DNA polymerase III subunit epsilon (rnhA-dnaQ, K14159) [EC 3.1.26.4, 2.7.7.7]
DNA primase large subunit (priL, pri2, K18882)
ribonuclease H / adenosylcobalamin/alpha-ribazole phosphatase (rhnA-cobC, K22316) [EC 3.1.26.4, 3.1.3.73]

References:
Stillman B. Smart machines at the DNA replication fork. Cell 78:725-8 (1994) PMID:8087839
Waga S and Stillman B. The DNA replication fork in eukaryotic cells. Annu Rev Biochem 67:721-51 (1998) PMID:9759502
